DUMP biosynthesis in Escherichia coli O9:H4 (strain HS)

Class: Pyrimidine metabolism

Sub-pathway: dUMP from dCTP (dUTP route)
Step 1 of 2: dCTP deaminase, gene dcd (EcHS_A2205), UniProt A8A1T7, EC 3.5.4.13
  dCTP + H2O + H(+) = dUTP + NH4(+) [RHEA:22680]
  Evidence for the pathway: by sequence model
Step 2 of 2: Deoxyuridine 5'-triphosphate nucleotidohydrolase, gene dut (EcHS_A3849), UniProt A8A6A2, EC 3.6.1.23
  dUTP + H2O = dUMP + diphosphate + H(+) [RHEA:10248]
  Cofactors: Mg(2+)
  Function: This enzyme is involved in nucleotide metabolism: it produces dUMP, the immediate precursor of thymidine nucleotides and it decreases the intracellular concentration of dUTP so that uracil cannot be incorporated into DNA.
  Evidence for the pathway: by sequence model
